Biosynthetic pathway of trimethylamine N-oxide (TMAO) from dietary substrates (choline, carnitine, betaine, and phosphatidylcholine)
A Mediterranean diet does not alter plasma trimethylamine N-oxide concentrations in healthy adults at risk for colon cancer. Laura E. Griffin, et al. Food Funct. ;10(4):2138-2147. PMC6552673, F1

Possible Homo sapiens genes, matched automatically to the figure's text: FMO3
